Pathway: peptidoglycan recycling
Organism: Neisseria meningitidis serogroup B (strain ATCC BAA-335 / MC58)

Class: Cell wall biogenesis

Member: N-acetylmuramate/N-acetylglucosamine kinase, gene amgK (NMB0279), UniProt Q9K188, EC 2.7.1.221
  N-acetyl-D-muramate + ATP = N-acetyl-alpha-D-muramate 1-phosphate + ADP + H(+) [RHEA:53720]
  N-acetyl-D-glucosamine + ATP = N-acetyl-alpha-D-glucosamine 1-phosphate + ADP + H(+) [RHEA:53724]
  Evidence for the pathway: curator inference (PMID:23831760)
Member: Anhydro-N-acetylmuramic acid kinase, gene anmK (NMB0377), UniProt Q9K118, EC 2.7.1.170
  1,6-anhydro-N-acetyl-beta-muramate + ATP + H2O = N-acetyl-D-muramate 6-phosphate + ADP + H(+) [RHEA:24952]
  Evidence for the pathway: by sequence model
Member: N-acetylmuramate alpha-1-phosphate uridylyltransferase, gene murU (NMB1841), UniProt Q9JXY0, EC 2.7.7.99
  N-acetyl-alpha-D-muramate 1-phosphate + UDP + H(+) = UDP-N-acetyl-alpha-D-muramate + phosphate [RHEA:53716]
  Cofactors: Mg(2+)
  Evidence for the pathway: curator inference (PMID:23831760)
Member: Beta-hexosaminidase, gene nagZ (NMB0530), UniProt Q9K0Q4, EC 3.2.1.52
  Hydrolysis of terminal non-reducing N-acetyl-D-hexosamine residues in N-acetyl-beta-D-hexosaminides.
  Location: Cytoplasm
  Function: Plays a role in peptidoglycan recycling by cleaving the terminal beta-1,4-linked N-acetylglucosamine (GlcNAc) from peptide-linked peptidoglycan fragments, giving rise to free GlcNAc, anhydro-N-acetylmuramic acid and anhydro-N-acetylmuramic acid-linked peptides.
  Evidence for the pathway: by sequence model
